Tyrosine metabolism

ModelSEED model template for Gram-positive bacteria, version 7. Each reaction is followed by the functional roles that bring it into a model.

O2 + 2 p-hydroxyphenylpyruvate => 2 CO2 + 2 4-Hydroxyphenylacetate (rxn00033; conditional)
NADH + O2 + H+ + 4-Hydroxyphenylacetate => H2O + NAD + Homogentisate (rxn01820; conditional)
O2 + Homogentisate => H+ + 4-Maleylacetoacetate (rxn01825; conditional)
  requires: Homogentisate 1,2-dioxygenase (EC 1.13.11.5)
4-Maleylacetoacetate <=> Fumarylacetoacetate (rxn02276; conditional)
  requires: Maleylacetoacetate isomerase (EC 5.2.1.2)
H+ + Fumarate + Acetoacetate <=> H2O + Fumarylacetoacetate (rxn00993; conditional)
  requires: Fumarylacetoacetate hydrolase family protein AND Fumarylacetoacetase (EC 3.7.1.2)
H2O2 + 2 L-Diiodotyrosine <=> 2 H2O + T4 + Dehydroalanine (rxn02295; conditional)
NADH + O2 + H+ + 3-Hydroxyphenylacetate => H2O + NAD + Homoprotocatechuate (rxn02363; conditional)
  requires: 4-hydroxyphenylacetate 3-monooxygenase (EC 1.14.13.3)
O2 + Homoprotocatechuate => H+ + 5-Carboxymethyl-2-hydroxymuconic semialdehyde (rxn02366; conditional)
  requires: 3,4-dihydroxyphenylacetate 2,3-dioxygenase (EC 1.13.11.15)
H2O + NAD + 5-Carboxymethyl-2-hydroxymuconic semialdehyde => NADH + 2 H+ + 5-Carboxymethyl-2-hydroxymuconate (rxn03055; conditional)
  requires: 5-carboxymethyl-2-hydroxymuconate semialdehyde dehydrogenase (EC 1.2.1.60)
5-Carboxymethyl-2-hydroxymuconate <=> 5-Carboxy-2-oxohept-3-enedioate (rxn03040; conditional)
  requires: 5-carboxymethyl-2-hydroxymuconate delta-isomerase (EC 5.3.3.10)
H+ + 5-Carboxy-2-oxohept-3-enedioate => CO2 + 2-Hydroxyhepta-2,4-dienedioate (rxn03041; conditional)
  requires: 2-hydroxyhepta-2,4-diene-1,7-dioate isomerase (EC 5.3.3.-) OR 5-carboxymethyl-2-oxo-hex-3- ene-1,7-dioate decarboxylase (EC 4.1.1.68)
H2O + 2-Hydroxyhepta-2,4-dienedioate <=> 2,4-Dihydroxyhept-2-enedioate (rxn04706; conditional)
2,4-Dihydroxyhept-2-enedioate => H2O + 2-Oxohept-3-enedioate (rxn02883; conditional)
  requires: 2-oxo-hepta-3-ene-1,7-dioic acid hydratase (EC 4.2.-.-) OR 2-oxo-hept-3-ene-1,7-dioate hydratase
2,4-Dihydroxyhept-2-enedioate => Pyruvate + 4-Oxobutanoate (rxn01203; conditional)
  requires: 2,4-dihydroxyhept-2-ene-1,7-dioic acid aldolase (EC 4.1.2.-) OR 2,4-dihydroxyhept-2-ene-1,7-dioic acid aldolase (EC 4.1.2.52) OR Putative 2,4-dihydroxyhept-2-ene-1,7-dioic acid aldolase
NADP + HPL <=> NADPH + H+ + p-hydroxyphenylpyruvate (rxn02394; conditional)
H+ + p-hydroxyphenylpyruvate => CO2 + 4-Hydroxyphenylacetaldehyde (rxn02396; conditional)
H2O + NAD + 4-Hydroxyphenylacetaldehyde => NADH + 2 H+ + 4-Hydroxyphenylacetate (rxn01943; conditional)
NADPH + O2 + H+ + 4-Hydroxyphenylacetate => H2O + NADP + Homogentisate (rxn01822; conditional)
O2 + H+ + Homogentisate => H2O + CO2 + Gentisate aldehyde (rxn01826; conditional)
H2O + NAD + Gentisate aldehyde <=> NADH + 2 H+ + Gentisate (rxn01918; conditional)
H+ + Gentisate => CO2 + Quinol (rxn01803; conditional)
p-hydroxyphenylpyruvate <=> 4-Hydroxy-enol-phenylpyruvate (rxn02397; conditional)
NAD + 3-(3,4-Dihydroxyphenyl)lactate <=> NADH + H+ + 3-(3,4-Dihydroxyphenyl)pyruvate (rxn02419; conditional)
2-Oxoglutarate + L-Dopa <=> L-Glutamate + 3-(3,4-Dihydroxyphenyl)pyruvate (rxn01496; conditional)
L-Glutamate + 4-Hydroxyphenylacetyl-CoA => CoA + 2 H+ + p-Hydroxyphenylacetylglutamate (rxn03267; conditional)
Caffeoyl-CoA + 3-(3,4-Dihydroxyphenyl)lactate => CoA + Rosmarinate (rxn02420; conditional)
L-Dopachrome <=> DHICA (rxn02610; conditional)
H+ + L-Dopachrome => CO2 + DHI (rxn02611; gapfilling)
O2 + 2 DHI => 2 H2O + 2 Indole-5,6-quinone (rxn03337; conditional)
S-Adenosyl-L-methionine + N-Methyltyramine <=> S-Adenosyl-homocysteine + H+ + Hordenine (rxn02771; conditional)
2-Hydroxyhepta-2,4-dienedioate => 2-Oxohept-3-enedioate (rxn02885; conditional)
  requires: 2-hydroxyhepta-2,4-diene-1,7-dioate isomerase (EC 5.3.3.-)
NAD + Tyrosol <=> NADH + H+ + 4-Hydroxyphenylacetaldehyde (rxn02996; conditional)
H2O + NADP + 4-Hydroxyphenylacetaldehyde <=> NADPH + 2 H+ + 4-Hydroxyphenylacetate (rxn01944; conditional)
NADH + O2 + H+ + 4-Hydroxyphenylacetate => H2O + NAD + Homoprotocatechuate (rxn01945; conditional)
  requires: 4-hydroxyphenylacetate 3-monooxygenase (EC 1.14.13.3)
S-Adenosyl-L-methionine + Homoprotocatechuate <=> S-Adenosyl-homocysteine + H+ + Homovanillate (rxn02367; conditional)
NAD + 4-(L-Alanin-3-yl)-2-hydroxy-cis,cis-muconate 6-semialdehyde <=> NADH + H+ + Stizolobate (rxn03153; conditional)
NADPH + H+ + Stizolobate <=> NADP + 4-(L-Alanin-3-yl)-2-hydroxy-cis,cis-muconate 6-semialdehyde (rxn03154; conditional)
NAD + 5-(L-Alanin-3-yl)-2-hydroxy-cis,cis-muconate 6-semialdehyde <=> NADH + H+ + Stizolobinate (rxn03155; conditional)
NADPH + H+ + Stizolobinate <=> NADP + 5-(L-Alanin-3-yl)-2-hydroxy-cis,cis-muconate 6-semialdehyde (rxn03156; conditional)
NAD + 3,4-Dihydroxyphenylethyleneglycol <=> NADH + H+ + 3,4-Dihydroxymandelaldehyde (rxn03333; conditional)
H2O + NAD + 3,4-Dihydroxymandelaldehyde <=> NADH + 2 H+ + Dihydroxymandelic acid (rxn03335; conditional)
S-Adenosyl-L-methionine + Dihydroxymandelic acid <=> S-Adenosyl-homocysteine + H+ + Vanillylmandelic acid (rxn03339; conditional)
S-Adenosyl-L-methionine + 3,4-Dihydroxyphenylethyleneglycol <=> S-Adenosyl-homocysteine + H+ + 3-Methoxy-4-hydroxyphenylethyleneglycol (rxn03334; conditional)
NADH + O2 + 4-Chlorophenylacetate => NAD + Cl- + Homoprotocatechuate (rxn06359; conditional)
H+ + L-Diiodotyrosine + HI <=> I2 + 3-Iodo-L-tyrosine (rxn06542; conditional)
H2O2 + L-Diiodotyrosine + 3-Iodo-L-tyrosine <=> 2 H2O + Dehydroalanine + T3 (rxn02779; conditional)
UDP-glucose + Tyrosol <=> UDP + Salidroside (rxn11646; conditional)
O2 + 2 L-Tyrosine => 2 L-Dopa (rxn00024; conditional)
O2 + 2 L-Dopa => 2 H2O + 2 Dopaquinone (rxn00036; conditional)
Dopaquinone <=> H+ + Leucodopachrome (rxn11972; gapfilling)
L-Dopa + L-Dopachrome <=> Dopaquinone + Leucodopachrome (rxn02609; gapfilling)
H2O + L-Tyrosine <=> NH3 + Pyruvate + Phenol (rxn00521; conditional)
O2 + 2 H+ + L-Tyrosine => H2O + L-Dopa (rxn00524; conditional)
  requires: Tyrosinase (EC 1.14.18.1) (Monophenol monooxygenase) AND Tyrosinase (EC 1.14.18.1)
O2 + L-Dopa => H+ + 4-(L-Alanin-3-yl)-2-hydroxy-cis,cis-muconate 6-semialdehyde (rxn01494; conditional)
H+ + L-Tyrosine => CO2 + Tyramine (rxn00529; conditional)
  requires: Aromatic-L-amino-acid decarboxylase (EC 4.1.1.28) OR L-tyrosine decarboxylase (EC 4.1.1.25)
H2O + O2 + Tyramine => NH3 + H2O2 + 4-Hydroxyphenylacetaldehyde (rxn01715; conditional)
  requires: Monoamine oxidase (1.4.3.4)
L-Tyrosine <=> beta-Tyrosine (rxn00531; conditional)
H2O + 3-Fumarylpyruvate <=> Pyruvate + H+ + Fumarate (rxn00801; conditional)
O2 + L-Tyrosine + Tetrahydrobiopterin => H2O + Dihydrobiopterin + L-Dopa (rxn01326; conditional)
O2 + L-Dopa => H+ + 5-(L-Alanin-3-yl)-2-hydroxy-cis,cis-muconate 6-semialdehyde (rxn01495; conditional)
O2 + L-Tyrosine => H2O + Dopaquinone (rxn01497; conditional)
H+ + L-Dopa => CO2 + Dopamine (rxn01499; conditional)
  requires: Aromatic-L-amino-acid decarboxylase (EC 4.1.1.28)
O2 + L-Ascorbate + Dopamine => H2O + Dehydroascorbate + Arterenol (rxn01839; conditional)
H2O + O2 + Arterenol => NH3 + H2O2 + 3,4-Dihydroxymandelaldehyde (rxn01836; conditional)
H2O + NADP + 3,4-Dihydroxymandelaldehyde <=> NADPH + 2 H+ + Dihydroxymandelic acid (rxn03336; conditional)
S-Adenosyl-L-methionine + Tyramine <=> S-Adenosyl-homocysteine + H+ + N-Methyltyramine (rxn01717; conditional)
S-Adenosyl-L-methionine + Arterenol <=> S-Adenosyl-homocysteine + H+ + L-Adrenaline (rxn01837; conditional)
H2O + O2 + L-Adrenaline => H2O2 + Methanamine + 3,4-Dihydroxymandelaldehyde (rxn02087; conditional)
S-Adenosyl-L-methionine + Arterenol <=> S-Adenosyl-homocysteine + H+ + L-Normetanephrine (rxn01838; conditional)
H2O + O2 + L-Normetanephrine => NH3 + H2O2 + 3-Methoxy-4-hydroxyphenylglycolaldehyde (rxn03345; conditional)
H2O + NAD + 3-Methoxy-4-hydroxyphenylglycolaldehyde <=> NADH + 2 H+ + Vanillylmandelic acid (rxn03343; conditional)
O2 + Gentisate => H+ + Maleylpyruvate (rxn01919; conditional)
Maleylpyruvate <=> 3-Fumarylpyruvate (rxn02728; conditional)
H2O + O2 + Gentisate aldehyde => H2O2 + H+ + Gentisate (rxn01920; conditional)
ATP + CoA + 4-Hydroxyphenylacetate => PPi + AMP + 4-Hydroxyphenylacetyl-CoA (rxn01946; conditional)
Glycine + 4-Hydroxyphenylacetyl-CoA => CoA + 2 H+ + p-Hydroxyphenylacetylglycine (rxn03268; conditional)
S-Adenosyl-L-methionine + L-Adrenaline <=> S-Adenosyl-homocysteine + H+ + L-Metanephrine (rxn02088; conditional)
H2O + O2 + L-Metanephrine => H2O2 + Methanamine + 3-Methoxy-4-hydroxyphenylglycolaldehyde (rxn03346; conditional)
H2O + NADP + 3-Methoxy-4-hydroxyphenylglycolaldehyde <=> NADPH + 2 H+ + Vanillylmandelic acid (rxn03344; conditional)
H2O + NAD + Protocatechuatealdehyde <=> NADH + 2 H+ + Homoprotocatechuate (rxn02364; conditional)
H2O + NADP + Protocatechuatealdehyde <=> NADPH + 2 H+ + Homoprotocatechuate (rxn02365; conditional)
H2O + O2 + Dopamine => NH3 + H2O2 + Protocatechuatealdehyde (rxn02993; conditional)
S-Adenosyl-L-methionine + Dopamine <=> S-Adenosyl-homocysteine + H+ + 3-Methoxytyramine (rxn02994; conditional)
H2O + O2 + 3-Methoxytyramine => NH3 + H2O2 + 3-Methoxy-4-hydroxyphenylacetaldehyde (rxn03342; conditional)
H2O + NAD + 3-Methoxy-4-hydroxyphenylacetaldehyde <=> NADH + 2 H+ + Homovanillate (rxn03340; conditional)
H2O + NADP + 5-Carboxymethyl-2-hydroxymuconic semialdehyde <=> NADPH + 2 H+ + 5-Carboxymethyl-2-hydroxymuconate (rxn03056; conditional)
H2O + NADP + 3-Methoxy-4-hydroxyphenylacetaldehyde <=> NADPH + 2 H+ + Homovanillate (rxn03341; conditional)
H+ + 3-Iodo-L-tyrosine + HI <=> L-Tyrosine + I2 (rxn06409; conditional)
NADH + H+ + L-Dopa <=> NAD + NH3 + Dihydrocaffeic acid (rxn14069; conditional)